Regulon: PreQ1 regulon
Species: Actinobacillus succinogenes 130Z
Database: RegPrecise 3
Biological process: Queuosine biosynthesis
Effector: Pre-queuosine1
Regulator family: RF00522
Regulog: PreQ1 - Pasteurellales
Regulator type: RNA regulatory element
Size: 3 genes in 1 operons
Method: comparative genomics reconstruction; positions are relative to the first gene's start codon

Regulated operons:
Operon queC-queD-queE
  Element: TCATCGTGGTTCGCA... at -46 (score 55.1)
  queC (Asuc_2017): Queuosine Biosynthesis QueC ATPase
  queD (Asuc_2018): Queuosine biosynthesis QueD, PTPS-I
  queE (Asuc_2019): Queuosine Biosynthesis QueE Radical SAM
